Organism: Homo sapiens
Source: DisGeNet, disease

Members (99):
ABAT, ABCC2, ACAT1, ACHE, ADORA2A, ADRA1B, AGT, ALAD, ALPL, APEX1, APOE, ATP7A, BCHE, BDNF, CAT, CCK, CDKL5, CHAT, CHRM1, CHRNA3, CHRNA4, CHRNA5, CHRNA7, CHRNB4, CLU, CNNM2, CNR1, CRH, CYP11A1, DRD1, DRD2, DRD3, FAAH, FGF2, FOS, FOXG1, GABRA5, GAD2, GAMT, GHRL, GNB3, GRIK1, HCN1, HTR1A, HTR1B, IDH2, IFNB1, IL1B, IL6, IMPA1
INS, KCNA2, KCNJ11, KCNQ2, LEP, LETM1, MECP2, MIB1, MPDZ, MT3, NGF, NGFR, NOS1, NOS2, NPY, NRP2, OPRK1, OPRM1, OXT, PAM, PDYN, PIGM, PLPPR1, PNKP, POLG, POMC, PRKCD, PTGS2, PVALB, RBFOX1, REST, SIGMAR1, SLC12A5, SLC17A7, SLC1A1, SLC2A1, SLC30A1, SLC6A1, SLC6A2, SLC8A1, SLC8A3, SOD2, SST, SSTR2, SYN2, TCF4, TRH, TSC1, TSC2

Category: Seizures